Ikbke: innate immunity interactions
Curated in InnateDB. Organism: Mus musculus.

- Complex of 291 interactors (physical association; G3bp1 rna, Mug1 rna, Sepsecs rna, Kif24 rna, Rtn3 rna, Tmem210 rna, Bpifb5 rna, Bcas1 rna, Mamld1 rna, 4933411K16Rik rna, Mfge8 rna, Tead3 rna, Cope rna, P4htm rna, Dnttip1 rna, Rab11fip2 rna, Dnajc10 rna, Src rna, Fbxo28 rna, Fstl4 rna, Mrpl15 rna, Zc3h10 rna, Mob3b rna, Mt4 rna, Bdkrb1 rna, Hmox1 rna, 6030452D12Rik rna, Ubr3 rna, Ikbke rna, Ctnna1 rna, Dcaf7 rna, Kndc1 rna, Camk1g rna, Dcaf5 rna, Hira rna, Ranbp2 rna, Kpnb1 rna, Mink1 rna, BC025446 rna, 1700019G17Rik rna, Ddx17 rna, Taar9 rna, Pgf rna, Mapk8ip2 rna, Rps2 rna, Slc25a4 rna, Chid1 rna, Slc25a1 rna, Pycrl rna, Tmprss3 rna, Gm6460 rna, Draxin rna, Tnxb rna, Fus rna, Rangap1 rna, Stk17b rna, Gtpbp6 rna, Fgfr4 rna, Miox rna, 2310061C15Rik rna, Tnrc6c rna, Nlrc5 rna, Epn1 rna, Dlst rna, Neu1 rna, Asb13 rna, Rere rna, Luc7l2 rna, Srsf1 rna, Ccnc rna, Ebf4 rna, Chd4 rna, Mknk2 rna, Hadh rna, Scarf2 rna, 2310036O22Rik rna, Acsf2 rna, Cxcr4 rna, Ddi2 rna, Mtch2 rna, Zfp692 rna, Ifngr2 rna, March6 rna, Rundc3a rna, Snhg3 rna, Kpna2 rna, Sox15 rna, BC005537 rna, Hdac10 rna, Pcsk7 rna, Npm3 rna, Pfkl rna, Gabarap rna, Serpina10 rna, Ddx51 rna, Sdk2 rna, Csnk1g2 rna, Pi4ka rna, Rnf115 rna, Sumo3 rna, Gnpat rna, Masp2 rna, Tbrg4 rna, Vamp2 rna, Sdf2l1 rna, Alg9 rna, Cth rna, Parvg rna, Tssk5 rna, Sh3rf1 rna, Zranb2 rna, Sec24c rna, Recql5 rna, Psmd6 rna, Parl rna, Rsl24d1 rna, Rnf5 rna, Mdn1 rna, Rab4b rna, Rexo1 rna, Thumpd3 rna, Atp13a2 rna, Pou2af1 rna, Timm23 rna, Chd3 rna, Tmbim6 rna, Ifrd2 rna, Srsf5 rna, Gnas rna, Smg5 rna, Hnrnpab rna, Mal rna, Pex19 rna, Srpr rna, Rnf4 rna, Olfr1163 rna, Traf2 rna, Bap1 rna, Aspa rna, Shisa5 rna, Acaca rna, Ddx50 rna, Olfr684 rna, Rbx1 rna, Coq6 rna, Dtnb rna, Eif4g1 rna, Morc2a rna, Opn5 rna, Anapc2 rna, Lrrc33 rna, Rabggtb rna, Pdia6 rna, Tcf3 rna, Glt8d1 rna, Wdr61 rna, Inhbb rna, Adnp2 rna, Ilf3 rna, Ubp1 rna, Ranbp3 rna, R3hdm1 rna, Mcm7 rna, Xrn2 rna, Hiat1 rna, Mcm4 rna, Pa2g4 rna, P2rx4 rna, Dand5 rna, Slc29a1 rna, Elovl1 rna, Ccna2 rna, Rbm38 rna, Dtymk rna, Appbp2 rna, ORF61 rna, Mef2d rna, Mkrn1 rna, Tkt rna, Ddx49 rna, Dgkz rna, Amy1 rna, Nat10 rna, Ankzf1 rna, Cabin1 rna, Ptp4a2 rna, Lactb2 rna, Pml rna, Imp3 rna, Polr2d rna, Bst2 rna, Emd rna, 2010204K13Rik rna, D4Wsu53e rna, Lrrc71 rna, Rcl1 rna, Arhgap23 rna, Ahcy rna, Bhlhe40 rna, Cyb5r1 rna, Bag3 rna, Ivns1abp rna, Lphn1 rna, Ak2 rna, Spcs3 rna, Tug1 rna, Nedd8 rna, B4galt1 rna, Pitpnm2 rna, 2410001C21Rik rna, Actc1 rna, Rasal1 rna, Rnf123 rna, TDPOZ1 rna, 1300001I01Rik rna, Xrcc6bp1 rna, Rer1 rna, Cyb5b rna, Pcnp rna, Stmn1 rna, Nup62 rna, Gna11 rna, Ncapd2 rna, Dpp7 rna, Vipas39 rna, Arfgap1 rna, Cd72 rna, Mll2 rna, Klhdc2 rna, Mll3 rna, Rmnd1 rna, 2810008D09Rik rna, Wdr77 rna, Slc35c2 rna, Tlk2 rna, Pdcd6 rna, Irf3 rna, Rgl2 rna, Rrnad1 rna, Clk1 rna, BC005624 rna, Zcchc17 rna, Fermt3 rna, Dync1li1 rna, Ing4 rna, Ace rna, Mettl22 rna, Tef rna, Dnaja3 rna, Pafah1b3 rna, Pdcd11 rna, Atp2a1 rna, Sall1 rna, Ctsa rna, Atg4d rna, Rbm6 rna, Slc25a12 rna, Psmb7 rna, Dctn2 rna, Ino80 rna, Chtop rna, Fbxl3 rna, Bmi1 rna, Csnk1d rna, Arl1 rna, Clcn4-2 rna, Tuba3a rna, Oxct1 rna, Trim25 rna, Tbc1d23 rna, Pnp rna, Mbtd1 rna, Trim11 rna, Akt3 rna, Kif1c rna, Prpsap1 rna, Smap2 rna, Larp1 rna, Olfr456 rna, Supt4h1 rna, Spata2 rna, Uhrf1bp1l rna, Sae1 rna). rna immunoprecipitation, B cell, spleen, PMID 23553835
- Complex of 6 interactors (physical association). anti bait coimmunoprecipitation, macrophage, ascites, PMID 21949249
- Ddx58 interacts with Ikbke (physical association; Ikbke rna). rna immunoprecipitation, B cell, spleen, PMID 23553835